Curated chemical-gene interactions, Comparative Toxicogenomics Database
Organism: Mus musculus

The compound results in increased expression of mRNA:
- Acox1, CYP4A1, CYP4A3, Ehhadh, Fabp1 (PMID 8700121)

Interactions in context:
- PPARA protein affects the reaction [the compound results in increased expression of ACOX1 mRNA] (PMID 8700121)
- PPARA protein affects the reaction [the compound results in increased expression of CYP4A1 mRNA] (PMID 8700121)
- PPARA protein affects the reaction [the compound results in increased expression of CYP4A3 mRNA] (PMID 8700121)
- PPARA protein affects the reaction [the compound results in increased expression of EHHADH mRNA] (PMID 8700121)
- PPARA protein affects the reaction [the compound results in increased expression of FABP1 mRNA] (PMID 8700121)
- [Morphine co-treated with the compound] results in decreased expression of FOS protein (PMID 15196791)
- [Morphine co-treated with the compound] results in decreased phosphorylation of MAPK1 protein (PMID 15196791)
- PPARA protein results in increased susceptibility to the compound (PMID 8700121)
- SLC10A6 protein results in increased transport of the compound (PMID 23562556)
- Potassium promotes the reaction [SLC22A12 protein results in increased uptake of the compound] (PMID 15284287)

Effects on cell and tissue processes:
- [PRKAR1A gene mutant form results in increased activation of protein kinase A activity] which results in increased secretion of the compound, in Plasma (PMID 29367455)

Compound: Dehydroepiandrosterone Sulfate (MeSH D019314)
